Pathway figure: Hepatitis B virus (HBV) life cycle and immuno-antiviral intervention strategies
Paper: Combination therapies for chronic hepatitis B in the era of emerging novel drugs. Dandan Weng, et al. Hepatol Int. 2026 Feb;20(1). PMC12923412, F1

Caption: Hepatitis B virus (HBV) life cycle and immuno-antiviral intervention strategies. HBV infects hepatocytes by binding to sodium taurocholate co-transporting polypeptide (NTCP), facilitating endocytic entry. After uncoating, relaxed circular DNA (rcDNA) is transported to the nucleus and converted by host enzymes into covalently closed circular DNA (cccDNA), which serves as the template for pregenomic RNA (pgRNA) and messenger RNAs (mRNAs) encoding viral proteins. The HBV X protein (HBx) promotes cccDNA transcription by degrading the host restriction factor structural maintenance of chromosomes complex 5/6 (SMC5/6). In the cytoplasm, pgRNA and viral polymerase (Pol) are encapsidated into nucleocapsids, where reverse transcription produces rcDNA. Mature capsids may be enveloped and secreted as complete virions (Dane particles) or released in enveloped or non-enveloped forms via the endoplasmic reticulum–Golgi–multivesicular body (ER–Golgi–MVB) pathway. Some capsids return to the nucleus to replenish the cccDNA pool, while others integrate into the host genome. Hepatitis B surface antigen (HBsAg)-only subviral particles (SVPs) are abundantly secreted to aid immune evasion. Drug targets include: (1) viral entry inhibitors, (2) cccDNA-targeting approaches (e.g., gene editing, epigenetic silencing), (3) RNA interference against pgRNA and viral mRNAs, (4) core assembly modulators (CAMs), (5) HBV polymerase inhibitors (nucleos(t)ide analogs), (6) HBsAg secretion blockers (e.g., nucleic acid polymers [NAPs]), and (7) immunotherapies including therapeutic vaccines, immune checkpoint inhibitors, toll-like receptor (TLR) agonists, monoclonal antibodies, and gene-engineered T cells
